Prephenate biosynthesis in Arabidopsis thaliana (Mouse-ear cress)

Class: Metabolic intermediate biosynthesis

Sub-pathway: prephenate from chorismate
Step 1 of 1: Chorismate mutase 1, chloroplastic, gene CM1 (At3g29200), UniProt P42738, EC 5.4.99.5
  chorismate = prephenate [RHEA:13897] PMID:10564818, PMID:25160622, PMID:8953244
  Regulation: Allosterically inhibited by tyrosine and phenylalanine. Activated by tryptophan.
  Location: Plastid, chloroplast
  Evidence for the pathway: experimental (PMID:10564818, PMID:8953244)
Step 1 of 1: Chorismate mutase 2, gene CM2 (At5g10870), UniProt Q9S7H4, EC 5.4.99.5
  chorismate = prephenate [RHEA:13897] PMID:10564818, PMID:25160622, PMID:8953244
  Regulation: No allosteric regulation.
  Location: Cytoplasm, cytosol
  Evidence for the pathway: experimental (PMID:10564818, PMID:8953244)
Step 1 of 1: Chorismate mutase 3, chloroplastic, gene CM3 (At1g69370), UniProt Q9C544, EC 5.4.99.5
  chorismate = prephenate [RHEA:13897] PMID:10564818, PMID:25160622
  Regulation: Allosterically inhibited by tyrosine and phenylalanine (PubMed:10564818). According to another report, seems not to be repressed by tyrosine and phenylalanine (PubMed:25160622). Activated by tryptophan, cysteine and histidine (PubMed:10564818, PubMed:25160622).
  Location: Plastid, chloroplast
  Function: May play a role in chloroplast biogenesis.
  Evidence for the pathway: experimental (PMID:10564818)
